Curated lipid reactions of one Escherichia coli K-12 enzyme (SwissLipids):

1. octanoate + ATP + CoA => octanoyl-CoA + diphosphate + AMP (RHEA:33632)
2. dodecanoate + ATP + CoA => dodecanoyl-CoA + diphosphate + AMP (RHEA:33624)
3. CoA + hexanoate + ATP => diphosphate + AMP + hexanoyl-CoA (RHEA:43741)

The entry described above is fadK (Medium-chain fatty-acid--CoA ligase, P38135), Escherichia coli K-12.